Regulon: FNR regulon
Organism: Bacillus subtilis 168
Source: DBTBS 4.1
Positions: relative to the transcription start
same binding consensus with E. coli CAP exists in the narK-fnr operon
Regulator gene: transcriptional regulator of anaerobic metabolism (FNR/CAP family)
Factor type: Unique (CRP/FNR family)
Consensus sequence: TGTGA------TCACA

Activated targets (4):
- arfM, transcriptional regulator: SigA promoter, site AGGCTGTGAAATACATCACTGCTG at -52:-29, Marino M, et al. (2001): RG SDM DB; Cruz Ramos H, et al. (1995): HM; Reents H, et al. (2006): AR
- hemZ, coproporphyrinogen III oxidase: SigA promoter, Homuth G, et al. (1999): RG
Operon narGHJI
  - narG, nitrate reductase (alpha subunit): SigA promoter, site AGTGTGTGACATAGTTCACAAGGAAACACG at -53:-24, Cruz Ramos H, et al. (1995): DB PE; Reents H, et al. (2006): DB NB AR RG SDM
Operon narK-fnr
  - narK, nitrite extrusion permease: SigA promoter, site ACGTGTGATGTAATTCACAATC at -52:-31, Cruz Ramos H, et al. (1995): DB PE; Reents H, et al. (2006): AR
